Relations of Homo sapiens CYP2T1P in Comparative Toxicogenomics Database, through Pathway Commons

CYP2T1P is affected by BKM120 [PMID 36139627]; S-(1,2-dichlorovinyl)-L-cysteine [PMID 35811015]; bisphenol A [PMID 27685785]; lipopolysaccharide [PMID 35811015]; sotorasib [PMID 36139627]; trametinib [PMID 36139627].